Curated chemical-gene interactions, Comparative Toxicogenomics Database
Organism: Rattus norvegicus

Effects on cell and tissue processes:
- [1,2-bis(2,4,6-tribromophenoxy)ethane affects cellular metabolic process] which results in decreased abundance of the compound, in Serum (PMID 38969211)
- [bis(2-ethylhexyl) 2,3,4,5-tetrabromophthalate affects cellular metabolic process] which results in decreased abundance of the compound, in Serum (PMID 38969211)
- [paclobutrazol affects linoleic acid metabolic process] which results in decreased abundance of the compound, in Serum (PMID 35298131)

Compound: octadecane-1,18-dioic acid (MeSH C010266)
